CueR regulon
Pseudomonas fluorescens Pf-5, RegPrecise 3

Biological process: Copper resistance
Effector: Copper ion, (Cu+)
Regulator family: MerR
Regulator locus tag: PFL_0709
Regulog: CueR - Pseudomonadaceae
Regulator type: Transcription factor
Regulation mode: activator (repressor)
Size: 3 genes in 2 operons
Method: comparative genomics reconstruction; positions are relative to the first gene's start codon

Regulated operons:
- copA-cueR. Site: ACCTTGCCTGCGTGGCAAGGT at -56 (score 5.3). Genes: copA (PFL_0710): Copper-translocating P-type ATPase (EC 3.6.3.4); cueR (PFL_0709): Copper-responsive transcriptional regulator, MerR family.
- copZ. Site: ACCTTGCCACGGTGGCAAGGA at -56 (score 5.5). Genes: copZ (PFL_0712): Copper chaperone.
